Reaction: a flavan-4-ol (MNXM166786) + NADP(+) (MNXM5) = H(+) (MNXM1) + a flavanone (MNXM730000) + NADPH (MNXM738702)
Mass and charge balanced.
Compounds:
- a flavan-4-ol (MNXM166786; metacycM:Flavan-4-ols), C15H4O2*10, charge 0, SMILES [*]C1=C([*])C([*])=C([C@H]2OC3=C([*])C([*])=C([*])C([*])=C3C(O)C2[*])C([*])=C1[*]
- NADP(+) (MNXM5; chebi:58349), C21H25N7O17P3, charge -3, SMILES NC(=O)C1=CC=C[N+]([C@@H]2O[C@H](COP(=O)([O-])OP(=O)([O-])OC[C@H]3O[C@@H](N4C=NC5=C4N=CN=C5N)[C@H](OP(=O)([O-])[O-])[C@@H]3O)[C@@H](O)[C@H]2O)=C1
- H(+) (MNXM1; mnx:PROTON), H, charge 1, SMILES [H+]
- a flavanone (MNXM730000; metacycM:FLAVANONES), C15H2O2*10, charge 0, SMILES [*]C1=C([*])C([*])=C(C2OC3=C([*])C([*])=C([*])C([*])=C3C(=O)C2[*])C([*])=C1[*]
- NADPH (MNXM738702; chebi:57783), C21H26N7O17P3, charge -4, SMILES NC(=O)C1=CN([C@@H]2O[C@H](COP(=O)([O-])OP(=O)([O-])OC[C@H]3O[C@@H](N4C=NC5=C4N=CN=C5N)[C@H](OP(=O)([O-])[O-])[C@@H]3O)[C@@H](O)[C@H]2O)C=CC1

The same reaction in each source database:
- MetaCyc: a flavan-4-ol + NADP+ <= a flavanone + NADPH + H+

Names: flavanone 4-reductase
EC numbers: 1.1.1.234 (flavanone 4-reductase)
Source identifiers: MetaCyc RXN-17676
MetaNetX MNXR121089
